Comprehensive amelioration of high-fat diet-induced metabolic dysfunctions through activation of the PGC-1A pathway by probiotics treatment in mice
Comprehensive amelioration of high-fat diet-induced metabolic dysfunctions through activation of the PGC-1α pathway by probiotics treatment in mice. Jeonghyeon Kwon, et al. PLoS One. 2020;15(2):e0228932. PMC7010303, F6

. A summary on the protective effects of L. plantarum probiotics against high-fat diet-induced metabolic dysfunctions through activation of the PGC-1α pathway.
